Pathway figure: RAS signaling and Wnt signaling in aging process
Paper: Roles of renin-angiotensin system and Wnt pathway in aging-related phenotypes. Takehiro Kamo, et al. Inflamm Regen. 2016;36:12. PMC5725913, F1
Possible Homo sapiens genes, matched automatically to the figure's text: WNT8A, WNT8B, WNT11, WNT2B, WNT5A, WNT7B, FZD7, FZD8, FZD9, FZD6, WNT1, WNT2, WNT3, WNT7A, WNT6, WNT9A, WNT10A, WNT5B, FZD10, WNT10B, FZD5, FZD4, WNT4, FZD2, FZD1, FZD3, WNT16, WNT3A, WNT9B

Caption: RAS signaling and Wnt signaling in aging process. AT1 receptor is activated upon stimulation by binding of Ang II or mechanical stress, and Wnt/β-catenin signaling cascade is initiated by binding of Wnt proteins or C1q-r-s complex to Frizzled receptor. Both AT1 receptor signaling and Wnt/β-catenin signaling are essential for normal organ development and crucial for regulation of physiological homeostasis. On the other hand, AT1 receptor signaling and Wnt/β-catenin signaling are involved in the aging process, and they are hierarchically related in promoting aging-related phenotypes. AT1 receptor blockade protects against aging-related deleterious effects through down-regulation of aging-promoting C1q-Wnt/β-catenin signaling pathway
